Deoxycytidine (cpd00654) in ModelSEED biochemistry

formula C9H13N3O4, charge 0, mass 227.0; SMILES Nc1ccn([C@H]2C[C@H](O)[C@@H](CO)O2)c(=O)n1; InChIKey CKTSBUTUHBMZGZ-SHYZEUOFSA-N

Synonyms: 2'-DEOXYCYTIDINE; 2'-Deoxycytidine; 2'-deoxycytidine; 4-amino-1-[(2R,4S,5R)-4-hydroxy-5-(hydroxymethyl)tetrahydrofuran-2-yl]pyrimidin-2(1H)-one; cytosine 2'-deoxyriboside; d-cytidine; dC; dCYD

KEGG C00881; MetaCyc DEOXYCYTIDINE; ChEBI 15698; BiGG dcyt

Formed in:
- H2O + dCMP => Phosphate + Deoxycytidine (rxn01218, EC 3.1.3.-, 3.1.3.5)
- H+ [outside] + Deoxycytidine [outside] <=> H+ [inside] + Deoxycytidine [inside] (rxn05205)
- Deoxycytidine [inside] <=> Deoxycytidine [outside] (rxn08317)
- H+ [outside] + Deoxycytidine [third compartment] <=> H+ [inside] + Deoxycytidine [inside] (rxn12415)
- ADP + H+ + dCMP => dGTP + Deoxycytidine (rxn38867, EC 2.7.1.74)
- H2O + 2'-deoxycytidine 3'-monophosphate => Phosphate + Deoxycytidine (rxn47315)
- H2O + N(4)-acetyl-2'-deoxycytidine <=> Acetate + H+ + Deoxycytidine (rxn55365)
Consumed in:
- ATP + Deoxycytidine <=> ADP + H+ + dCMP (rxn01220, EC 2.7.1.145, 2.7.1.74)
- NTP + Deoxycytidine <=> H+ + dCMP + NDP (rxn01668, EC 2.7.1.74)
- H2O + H+ + Deoxycytidine => NH3 + Deoxyuridine (rxn01800, EC 3.5.4.14, 3.5.4.5)
- Phosphate + Deoxycytidine => Cytosine + Ribose 1-phosphate (rxn11259)
- Deoxycytidine + Nucleoside-Triphosphates <=> H+ + dCMP + Nucleoside-Diphosphates (rxn19454, EC 2.7.1.74)
- Deoxycytidine => NH3 + Deoxyuridine (rxn30636)
- CTP + Deoxycytidine <=> H+ + CDP + dCMP (rxn36681, EC 2.7.1.74)
- dATP + Deoxycytidine <=> H+ + dADP + dCMP (rxn36682, EC 2.7.1.74)
- dCTP + Deoxycytidine <=> H+ + dCMP + dCDP (rxn36683, EC 2.7.1.74)
- dGTP + Deoxycytidine <=> H+ + dCMP + dGDP (rxn36684, EC 2.7.1.74)
- dUTP + Deoxycytidine <=> H+ + dCMP + dUDP (rxn36685, EC 2.7.1.74)
- GTP + Deoxycytidine <=> GDP + H+ + dCMP (rxn36686, EC 2.7.1.74)
- ITP + Deoxycytidine <=> H+ + IDP + dCMP (rxn36687, EC 2.7.1.74)
- TTP + Deoxycytidine <=> H+ + dCMP + dTDP (rxn36688, EC 2.7.1.74)
- UTP + Deoxycytidine <=> UDP + H+ + dCMP (rxn36689, EC 2.7.1.74)
- ATP + Deoxycytidine => H+ + dCMP + dGDP (rxn38868, EC 2.7.1.74)